Schematic diagram of the entire study
Integrating p53-associated genes and infiltrating immune cell characterization as a prognostic biomarker in multiple myeloma. Jun-Ting Lv, et al. Heliyon. 2024 Apr 30;10(8). PMC11063508, F1

The schematic diagram of the entire study. A total of 776 samples were included from The MMRF CoMMpass database. Using univariate regression analysis and the Lasso algorithm applied to the KEGG p53 signaling pathway gene set, 15 significant p53-associated genes were identified. Additionally, the CIBERSORT algorithm was employed to analyze the TIC, uncovering six immune cell types with autonomous prognostic risk factors identified through univariate regression analysis. Subsequently, TIC and p53 scores were derived using the bootstrap-multicox method. Utilizing the composite score, we developed a p53-TIC classifier and validated the robustness and generalization capacity through external validation on the GSE136337 dataset (n = 215) and internal ten-fold cross-validation on the MMRF CoMMpass dataset. Furthermore, subgroup analysis explored prognosis, clinical characteristics, tumor mutation burden, and immune traits

Candidate Homo sapiens genes, from OCR of the figure and alias matching: CD4, CASP3, CCNB1, ATR, CDK2, CCNE2, CDK4, CDKN2A, CYCS, GTSE1, MDM4, MDM2, PTEN
